massinidine biosynthetic gene cluster from Massilia sp. NR 4-1 (MIBiG BGC0002647)

Organism: Massilia sp. NR 4-1 (NCBI taxon 1678028)
Biosynthetic class: other ('Alkaloid')
Locus: CP012201.1, positions 4381188-4384749. Evidence linking the locus to the compound: Heterologous expression [PMID 35412834]
Annotation: completeness unknown, quality high.

Compounds
- massinidine: SMILES NC1=NC(/C=C/CC2=CC=CC=C2)=C3N1CCC3; structure evidence: NMR [PMID 35412834]

Genes, in cluster order
- ACZ75_18260 (AKU23105.1): hypothetical protein
- ACZ75_18265 (AKU23106.1): dehydratase
- ACZ75_18275 (AKU23107.1): aminotransferase class I and II. predicted role: biosynthetic, additional; domain order Aminotran_1_2
- MssC: Cyclodeaminase. role: scaffold biosynthesis (shown by other in vivo study [pmid 35412834])

References: PMID 35412834